Complex: ESR1-FOXO1 complex
Species: Homo sapiens
Database: CORUM
Description: Formation of the ESR1-FOXO1 complex is enhanced in the presence of estradiol (E2) and tamoxifen. FOXO1 antagonizes the ESR1 coactivator activity of NCOA3 (AIB1).
Synonyms: ESR1-FKHR complex
Functions: nucleus; regulation of DNA-templated transcription; response to estradiol; cellular response to hormone stimulus
Drugs: Using luciferase reporter gene experiments in HepG2 cells, it was shown that estradiol (E2) increases and tamoxifen decreases the activity of the ESR1-FOXO1 complex (PMID: 11353774). However, FOXO1 inhibits ESR1 transactivation activity.
Cell line: HepG2 cells; MCF-7 cells
Purification: two hybrid; gst pull down
Reference: PMID 11353774

Subunits (2):
- ESR1 (estrogen receptor 1): Estrogen receptor
- FOXO1 (forkhead box O1): Forkhead box protein O1
